CXCL8 (interleukin 8)
Signalling relations curated in SPIKE. Organism: Homo sapiens.

Upstream: AP-1_I activates (+) CXCL8 by transcription regulation [Kim 2005, PMID 16263754] [Ferreiro 2010, PMID 20682780]
Upstream: MIR17 inhibits (-) CXCL8. ELISA [Yu 2010, PMID 20406904]
Upstream: MIR20A inhibits (-) CXCL8. ELISA [Yu 2010, PMID 20406904]
Upstream: ELAVL1 activates (+) CXCL8 by mrna stability [Palanisamy 2008, PMID 18650551]
Upstream: NFkB activates (+) CXCL8 by transcription regulation. Smith 2001: in U-937 and THP macrophage-like cells D'Angio 2004: in human fibroblasts [Smith 2001, PMID 11418672] [D'Angio 2004, PMID 12909591]